Amino acids and related molecules in Salmonella enterica subsp. enterica serovar Typhimurium str. LT2
Subsystem of OptFlux repository model iRR1083, a genome-scale metabolic model of Salmonella enterica subsp. enterica serovar Typhimurium str. LT2. It holds 19 reactions and 6 genes.

- N Formyl L methionine + H2O -> Formate + L Methionine in the cytosol. formylmethionine deformylase (EC 3.5.1.31), encoded by def [STM3406].
- Gly Met + H2O <-> Glycine + L Methionine in the cytosol. methionyl aminopeptidase (EC 3.4.11.18), encoded by map [STM0215].
- L alanylglycine + H2O <-> L Alanine + Glycine in the cytosol. methionyl aminopeptidase (EC 3.4.11.18), encoded by map [STM0215].
- ala L asp L + H2O <-> L Alanine + L Aspartate in the cytosol. methionyl aminopeptidase (EC 3.4.11.18), encoded by map [STM0215].
- Ala Gln + H2O <-> L Alanine + L Glutamine in the cytosol. methionyl aminopeptidase (EC 3.4.11.18), encoded by map [STM0215].
- ala L glu L + H2O <-> L Alanine + L Glutamate in the cytosol. methionyl aminopeptidase (EC 3.4.11.18), encoded by map [STM0215].
- Ala His + H2O <-> L Alanine + L Histidine in the cytosol. methionyl aminopeptidase (EC 3.4.11.18), encoded by map [STM0215].
- Ala Leu + H2O <-> L Alanine + L Leucine in the cytosol. methionyl aminopeptidase (EC 3.4.11.18), encoded by map [STM0215].
- ala L Thr L + H2O <-> L Alanine + L Threonine in the cytosol. methionyl aminopeptidase (EC 3.4.11.18), encoded by map [STM0215].
- H2O + met L ala L <-> L Alanine + L Methionine in the cytosol. methionyl aminopeptidase (EC 3.4.11.18), encoded by map [STM0215].
- gly glu L + H2O <-> L Glutamate + Glycine in the cytosol. methionyl aminopeptidase (EC 3.4.11.18), encoded by map [STM0215].
- gly asn L + H2O <-> L Asparagine + Glycine in the cytosol. methionyl aminopeptidase (EC 3.4.11.18), encoded by map [STM0215].
- gly asp L + H2O <-> L Aspartate + Glycine in the cytosol. methionyl aminopeptidase (EC 3.4.11.18), encoded by map [STM0215].
- Gly Gln + H2O <-> L Glutamine + Glycine in the cytosol. methionyl aminopeptidase (EC 3.4.11.18), encoded by map [STM0215].
- gly pro L + H2O <-> Glycine + L Proline in the cytosol. methionyl aminopeptidase (EC 3.4.11.18), encoded by map [STM0215].
- Cys Gly + H2O <-> L Cysteine + Glycine in the cytosol. membrane alanyl aminopeptidase (EC 3.4.11.2), encoded by pepN [STM1057].
- 4 Imidazolone 5 propanoate + H2O -> N Formimidoyl L glutamate in the cytosol. imidazolonepropionase (EC 3.5.2.7), encoded by hutI [STM0787].
- N Formimidoyl L glutamate + H2O -> Formamide + L Glutamate in the cytosol. formimidoylglutamase (EC 3.5.3.8), encoded by hutG [STM0788].
- L Lysine <-> 3S 3 6 Diaminohexanoate in the cytosol. lysine 2 3 aminomutase (EC 5.4.3.2), encoded by yjeK [STM4333].

Genes: hutG, def, hutI, yjeK, map, pepN